# PerR regulon

Organism: Bacteroides thetaiotaomicron VPI-5482
Source: RegPrecise 3
Regulator type: Transcription factor
Regulation mode: repressor
Size: 8 genes in 3 operons
Method: comparative genomics reconstruction; positions are relative to the first gene's start codon

Regulated operons:
- BT1211-cydA-cydB. Site: ATATTTGTACTCATTACAAATTC at -35 (score 6.2). Genes: BT1211: hypothetical protein; cydA (BT1210): Cytochrome d ubiquinol oxidase subunit I (EC 1.10.3.-); cydB (BT1209): Cytochrome d ubiquinol oxidase subunit II (EC 1.10.3.-).
- PF05140-ccsA-ccp. Site: CTACTTGTAACGATTACAATTTT at -94 (score 6.1). Genes: PF05140 (BT1604): ResB protein required for cytochrome c biosynthesis; ccsA (BT1605): Cytochrome c biogenesis protein CcsA; ccp (BT1606): Cytochrome c551 peroxidase (EC 1.11.1.5).
- perR-rbr. Site: ATAATTGTAATGAATACAACTTT at -40 (score 6.3). Genes: perR (BT0215): Peroxide stress regulator PerR, Fur family; rbr (BT0216): Rubrerythrin.

Biological process: Peroxide stress response; Oxidative stress response
Effector: Hydrogen peroxide
Regulator family: FUR
Regulator locus tag: BT0215
Regulog: PerR - Bacteroidaceae
